A compound

[Properties]
* Formula: C4H9O7P
* Exact mass: 200.0086
* Mol weight: 200.08

[Reactions]
* Erythrulose 1-phosphate <=> this compound (R11332, EC 5.3.1.33)
* this compound <=> D-Erythrose 4-phosphate (R11333, EC 5.3.1.34)
* ATP + D-Erythrulose <=> ADP + this compound (R11461, EC 2.7.1.210)

The compound described above: D-Erythrulose 4-phosphate
KEGG compound C03604

[Cross-references]
* PubChem: 6394
* ChEBI: 4116
* NIKKAJI: J865.582K
